YRF1-4 (SGD:S000004458)
GO-CAM causal activity model. Organism: Saccharomyces cerevisiae S288C.

Annotated activities:
- YRF1-4 has DNA helicase activity [direct assay: PMID 9837911]
- YRF1-4 acts in telomere maintenance via recombination [genetic interaction: PMID 9837911]
Other statements:
- YRF1-4 (located in nucleus) [curator inference: PMID 9837911]